A compound

[Properties]
Sequence: Tyr Pro Ser Lys Pro Asp Asn Pro Gly Glu Asp Ala Pro Ala Glu Asp Met Ala Arg Tyr Tyr Ser Ala Leu Arg His Tyr Ile Asn Leu Ile Thr Arg Gln Arg Tyr-NH2
Type: Peptide
Organism: Homo sapiens

[Classification]
Bioactive peptides > Neuropeptides > Feeding-related peptide

Name of this compound: Neuropeptide Y
KEGG compound C15949

[Cross-references]
PubChem: 47205265
NIKKAJI: J264.751F
